EC 1.11.1.10: chloride peroxidase (BRENDA) (part 4 of 5)
pI in Leptoxyphium fumago: 4 [Hofrichter 2006]; 3.2-4 (values of the isoenzymes) [Zhang 2009]; 4 (isoelectric focusing) [Jung 2010]; the enzyme involves the protoporphyrin prosthetic group with the pI range of 3.2-4.0 [Ghorbani Sangoli 2020]; 4 3.2 [Ghorbani 2021]
pH stability in Leptoxyphium fumago: two enzymatically inactive forms obtained at pHs above 7. The first alkaline form obtained between pH 7 and pH 11 is the ferric analog of the ferrous P-420 species. The second alkaline form obtained above pH 11 appears to be a species in which irreversible denaturation has commenced [Lambeir 1983]; 1.5 (4°C, stable for several h) [Hallenberg 1978]; 3-6.5 (4°C, in presence of 0.1 M fluoride, stable for several days) [Hallenberg 1978]; immobilization of the enzyme on silica gel enhances the stability with respect to the effect of pH and oxidizing agent concentrations [Petri 2004]; 2.8-6 (25°C, 24 h, immobilized and soluble enzyme are stable) [Petri 2004]; 7 (25°C, 24 h, about 50% loss of activity of soluble enzyme, about 40% loss of activity of immobilized enzyme) [Petri 2004]; 7.6 (after 1 h: 50% residual ativity for cross-linked enzyme aggregates, complete inactivation of free enzyme) [Perez 2009]; 5-5.8 [Zhang 2009]; 5-6.5 (at pH 6.5 the soluble enzyme retains about 70% of initial activity after 3 days of incubation, while at both pH 6.0 and 5.0 the enzyme retains more than 95%) [Pesic 2012]; 5 (native CPO and chemically modified CPOs, almost completely stable at room temperature for 3 days) [Pesic 2014]; 7 (native CPO, half-live 5 h. For CPO modified by carbodiimide, ethanolamine and periodate oxidized CPO, half lives are 2.1- and 1.5fold improved) [Pesic 2014]
Thermal stability in Leptoxyphium fumago: crystal crosslinking with glutaraldehyde yields a chloroperoxidase preparation with enhanced thermal resistance compared to soluble enzyme [Ayala 2002]; 50 °C (1 h, 50% loss of activity of crystals cross-linked with glutaraldehyde and of soluble enzyme) [Ayala 2002]; 60 °C (1 h, about 10% loss of activity of crystals cross-linked with glutaraldehyde and more than 90% loss of activity of soluble enzyme) [Ayala 2002]; 70 °C (1 h, about 10% loss of activity of crystals cross-linked with glutaraldehyde and more than 95% loss of activity of soluble enzyme) [Ayala 2002]; 80 °C (1 h, about 95% loss of activity of crystals cross-linked with glutaraldehyde and complete than 90% loss of activity of soluble enzyme) [Ayala 2002]; 25 °C (about 95% loss of activity of the pure enzyme in 0.05 M citrate buffer, pH 5, about 60% loss of activity in presence of 0.1 M PEG 200 and PEG 400, about 40% loss of activity in presence of 0.1 M di(ethylene glycol), about 80% loss of activity in presence of 0.1 M di(propylene glycol)) [Spreti 2004]; 40 °C (t1/2 of free enzyme is 206.9 min) [Bayramoglu 2008]; 50 °C (t1/2 of the free enzyme is 148.9 min, t1/2 for immobilized enzyme is 285.7 min) [Bayramoglu 2008]; 60 °C (t1/2 of the free enzyme is 25.6 min, t1/2 for immobilized enzyme is 34.1 min) [Bayramoglu 2008]; PEG200 and glycerol are the most efficient stabilizer for CPO in temperatures ranging from 25°C to 60°C [Zhi 2007]; 25 °C (the activity of CPO is almost demolished in the presence of 0.01 M glucose after only 9 h. Dioctyl sulfosuccinate sodium salt, PEG200, and glycerol exhibit strong stabilizing effect and are capable of preventing CPO from inactivation in the 432 h incubation period) [Zhi 2007]; 40 °C (the stability of CPO is decreased by glucose, fructose, galactose, xylose, dextran, and surfactant dioctyl sulfosuccinate sodium salt. Stability can be increased by PEG200, glycerol, trehalose, and gum sugar. In the absence of the additives, CPO loses almost all of its activity after 90 h. However, in PEG200 solutions, 88.5% activity is retained after 329 h. The storage time of CPO in trehalose and gum sugar can be prolonged to 233 and 113 h, respectively) [Zhi 2007]; 50 °C (the native enzyme loses almost all of its activity after 10 h of incubation, in 0.2 M glycerol the enzyme retains activity for up to 200 h. In the presence of 0.05 M PEG200, the enzyme remains as active as freshly prepared samples in the first 10 h. After 192 h of incubation, 13% activity could still be retained. Enzyme retains 24% of its activity after 24 h of standing in dextran-containing buffers) [Zhi 2007]
Thermal stability in Leptoxyphium fumago: 60 °C (activity of CPO is almost completely lost in the first 50 min of incubation in the absence of additives. In the presence of PEG200, trehalose, galactose, glycerol, gum sugar, and dextran, 26.5%, 17.7%, 15.6%, 12.4%, 2.6%, and 1.7%, respectively, of enzyme activity can be rescued) [Zhi 2007]; the thermostability of peroxidase of CPO is increased about 2fold upon these chemical modification by citraconic anhydride, phthalic anhydride or maleic anhydride. The thermostability of sulfoxidation activity of CPO is increased about 1.2fold upon these chemical modification by citraconic anhydride, phthalic anhydride or maleic anhydride [Grey 2008]; 50 °C (6 h, native CPO retains about 10% peroxidase activity and 20% sulfoxidation activity in aqueous buffer. CPOs modified by citraconic anhydride, phthalic anhydride or maleic anhydride, retain about 30% peroxidase activity and 30% sulfoxidation activity) [Grey 2008]; 60 °C (after 1 h: approximately 60% residual activity for cross-linked enzyme aggregates, free enzyme is deactivated (<5% residual activity)) [Perez 2009]; 50 °C (40% activity after 40 min for immobilized enzyme, 0.02% activity after 40 min for free enzyme) [Zhang 2009]; 30 °C (enzyme in ternary system P1a: 65% residual activity after 24h) [Tzialla 2008]; 45-55 °C (at 45°C, the conjugated-CPO preserved loses about 7% of its initial activity whereas the free enzyme loses about 34% of its initial activity during a 120 min incubation period. At 55°C, the conjugated-CPO and free CPO retain their activity about to a level of 53% and 11%, respectively) [Bayramoglu 2010]; 40-50 °C (thermostability is greatly improved in a reverse micelle composed of surfactant-water-isooctane-pentanol: at 40°C, CPO essentially loses all its activity after 5 h incubation, while 58-76% catalytic activity is retained for both reactions in the two reverse micelle media. At 50°C, about 44-75% catalytic activity remains for both reactions in reverse micelle after 2 h compared with no observed activity in pure buffer under the same conditions) [Wang 2011]; 35 °C (at 35°C, the reaction rate initially increases, but the enzyme rapidly becomes inactivated and the reaction rate decreases) [Popiel 2013]; 50 °C (pH 5.0, native CPO, half-live 2 h. All chemically modified CPOs are more stable than the native CPO) [Pesic 2014]; 20-70 °C (the immobilized CPO retains more than 60% of its initial activity after 10 h incubation at 50ºC, while free CPO completely loses its activity. At 70°C, free CPO keeps only about 10% of its initial activity, while immobilized MGO-CPO retains approximately 30% of initial activity after 1 h) [Gao 2019]
Thermal stability in Leptoxyphium fumago: 70 °C (free CPO can remain only 16.2% of its initial activity after 1 h incubation at 70°C, while the immobilized enzyme can keep almost 100% of activity at the same condition) [Zhu 2021]; 90 °C (free CPO can remain below 15% of its initial activity after 1 h incubation at 90°C, while the immobilized enzyme can keep about 30% of activity at the same condition) [Zhu 2021]; 100 °C (1 h, fee enzyme and immobilized enzyme, inactivation) [Zhu 2021]
Stability in Leptoxyphium fumago: crystal crosslinking with glutaraldehyde yields a chloroperoxidase preparation with enhanced thermal resistance compared to soluble enzyme [Ayala 2002]; stability studies on the chloroperoxidase complexes in presence of tert-butyl hydroperoxide [Toti 2005]; the enzyme tolerates up to 30% v/v 1,3-dimethylimidazolium methylsulfate or 1-butyl-3-methylimidazolium methylsulfate [Sanfilippo 2004]; di(ethylene glycol) and di(propylene glycol) stabilize the enzyme towards denaturation by H2O2 [Spreti 2004]; immobilization of the enzyme on silica gel enhances the stability with respect to the effect of pH and oxidizing agent concentrations [Petri 2004]; addition of poly(ethylene glycol) results in an increase of 57% for interface-bound CPO and 33% for native enzyme [Narayanan 2007]; addition of polyethyleneimine results in enhancement of storage stability against H2O2 deactivation, but does not affect the operational stability of the enzyme [Narayanan 2007]; glucose enhances the operational stability by two folds, but exhibits no significant effect on storage stability [Narayanan 2007]; interface-assembled enzyme shows improved stability as compared to native enzyme, enzyme deactivation as a result of the side effect of H2O2, still limits the overall productivity of the enzyme [Narayanan 2007]; immobilization of chloroperoxidase to silica gel in order to increase its stability either in buffer solution or in the presence of the oxidant tert-butyl hydroperoxide. The binding between enzyme and silica gel results in a non-homogeneous enzyme population. Existence of three different enzyme populations. Two populations of the immobilized enzyme show an apparent increase in the stability both to the pH or to the presence of the oxidant [Toti 2006]; enhanced stability in ionic liquids [Chiappe 2006]; immobilized CPO (covalent immobilization of chloroperoxidase on the magnetic p(GMA-MMA-EGDMA) beads) retains 83% of its initial activity after 12 cycles of usage [Bayramoglu 2008]; stability of the immobilized CPO (covalent immobilization of chloroperoxidase on the magnetic p(GMA-MMA-EGDMA) beads) is improved compared to free form [Bayramoglu 2008]; PEG200 and glycerol are the most efficient stabilizer for CPO in temperatures ranging from 25°C to 60°C. Trehalose is more helpful than other sugars for extended storage of CPO [Zhi 2007]; the thermostability of peroxidase of CPO is increased about 2fold upon these chemical modification by citraconic anhydride, phthalic anhydride or maleic anhydride. The thermostability of sulfoxidation activity of CPO is increased about 1.2fold upon the chemical modification by citraconic anhydride, phthalic anhydride or maleic anhydride [Grey 2008]
Stability in Leptoxyphium fumago: 15 mM H2O2, 5 min: complete inactivation of free enzyme [Perez 2009]; 30 mM H2O2, 5 min: 80% residual activity for the cross-linked enzyme aggregates [Perez 2009]; 0.3 mM H2O2, 20 h: 58% activity for immobilized enzyme, 43% activity for free enzyme [Zhang 2009]; 1.5 M urea, 20 h: 99% activity for immobilized enzyme, 68% activity for free enzyme [Zhang 2009]; cross-linked enzyme aggregates exhibit greatly improved stability in the presence of H2O2 [Roberge 2009]; the catalytic efficiency of free CPO is decreased about 1.6fold upon immobilization. The conjugated-CPO activity on the poly(hydroxypropyl)methacrylateco-poly(ethylene glycol)-methacrylate-3 membrane remains almost the same as the original activity after 9 cycles. After that, a steady decrease in chlorination capability of the conjugated-CPO is observed, and this loss reaches about 27% after 25 cycles of batch operation [Bayramoglu 2010]; covalently bonded CPO on the mesoporous material SBA-15 exhibits a higher operational stability in a continuously operated fixed-bed reactor compared to a catalyst prepared by physisorption of the enzyme. Chloroperoxidase immobilization into SBA-15 shows a remaining activity of about 9% [Jung 2010]; enzyme immobilized on monoaminoethyl-N-aminoethyl through carbodiimide-coupled method shows an increase in apparent half-life time of more than 500fold that of the soluble enzyme [Pesic 2012]
Storage in Leptoxyphium fumago: -10°C, pH 6.0, half-life of autoxidation of the oxygenated heme protein is 20 min [Sono 1985]; -20°C, pH 6.0, half-life of autoxidation of the oxygenated heme protein is 85 min [Sono 1985]; -20°C, pH 6, less than 20% loss of activity after 6 months [Petri 2004]; 4°C, citrate buffer (50 mM, pH 3.0), 4 weeks, 91% loss of activity of the soluble enzyme, immobilized (covalent immobilization of chloroperoxidase on the magnetic p(GMA-MMA-EGDMA) beads) enzyme loses 15% of its initial activity [Bayramoglu 2008]; 4°C, conjugated-CPO in citrate buffer (50 mM, pH 3.0), 8 weeks, the conjugated-CPO preserves its initial activity more than 60% [Bayramoglu 2010]; 4°C, free and conjugated-CPO in citrate buffer (50 mM, pH 3.0), 4 weeks, the activity loss of the conjugated-CPO is 7% while the free enzyme loses its initial activity about 83% [Bayramoglu 2010]; 4°C, free enzyme in citrate buffer (50 mM, pH 3.0), 6 weeks, the free enzyme loses all its activity [Bayramoglu 2010]; 4°C, CPO immobilized into glutaraldehyde-3-aminopropyltrimethoxysilane-SBA-15 in a buffer at pH 3.4, storage results in leaching of the enzyme from the support due to hydrolytic cleavage of the imino bond [Jung 2010]; 4°C, CPO immobilized into glutaraldehyde-3-aminopropyltrimethoxysilane-SBA-15 in a buffer at pH 7.0, a few days, complete loss of enzyme activity [Jung 2010]
Oxidation stability in Leptoxyphium fumago: tert-butyl hydroperoxide, 10 mM, soluble enzyme is almost completely inactive after 2 h, immobilized enzyme still retains 20% of its activity after 4 h. After 24 h in 0.1 mM tert-butyl hydroperoxide the activity of immobilized enzyme is unaffected, while soluble enzyme loses more than 50% of its original activity [Petri 2004]
Organic solvents in Leptoxyphium fumago: 1,3-dimethylimidazolium methylsulfate (the enzyme tolerates up to 30% v/v in citrate buffer system, activity is retained for 24 h) [Sanfilippo 2004]; 1-butyl-3-methylimidazolium methylsulfate (the enzyme tolerates up to 30% v/v in cytitrate buffer system, activity is retained for 24 h) [Sanfilippo 2004]; Acetone (loss of activity after 3 h) [Sanfilippo 2004]; tert-Butanol (loss of activity after 3 h) [Sanfilippo 2004]
Crystal structure in Leptoxyphium fumago: chloroperoxidase A and B [Sae 1979]; sitting drop vapor diffusion method, crystals are modified by several cross-linkers, but only glutaraldehyde is able to produce catalytically active and insoluble crystals. Although the cross-linked crystals are catalytically active, they show lower specific activity than the soluble enzyme [Ayala 2002]; hanging drop method, crystal structures of chloroperoxidase with its bound substrates and complexed with formate, acetate, and nitrate [Kuehnel 2006]; molecular docking. Orange G binds within the wide channel of CPO [Zhang 2016]; structure model comparison of isoforms CPO and CPO2, high conservation of the active site and the substrate channel. Amino acids Cys30, Met62, Met154 and Trp226 of CPO, which are oxidized upon treatment of the enzyme with a CPO-inactivating H 2 O 2 concentration, are also contained in CPO2 [Buchhaupt 2015]
Cloning in Leptoxyphium fumago: expression in Aspergillus niger [Conesa 2001, Hofrichter 2006]; expression of E183H in Escherichia coli [Yi 2003]
Purification in Leptoxyphium fumago: chloroperoxidase A and B [Sae 1979, Gonzalez-Vergara 1985]; a simple four-step procedure [Gonzalez-Vergara 1985]; recombinant enzyme [Conesa 2001]; partial [Yi 2003]
Application in Leptoxyphium fumago: environmental protection (chloroperoxidase shows oxidative dehalogenation activity and is significantly more robust than other peroxidases and functions under harsher reaction conditions compared to other biocatalysts. Expanding the scope of reactivity achieved by the enzyme may be beneficial for industrial and biotechnological functions in the future. This considerable extension of already known activities could lead to the use of the enzyme as a biocatalyst in the field of bioremediation and a broader understanding of both how peroxidases and cytochrome P450s react with halogenated organic substrates) [Osborne 2006]; environmental protection (this enzyme may by employed to treat contaminated soil or water prior to discharge) [Murphy 2007]; synthesis (synthesis of semiconductor polymers) [Longoria 2010]; synthesis (oxidation of hexen-1-ols with tert-butyl hydroperoxide) [Lindborg 2009]; biotechnology (CPO is used as a versatile biological catalyst) [Wang 2011]; degradation (rapid and efficient enzymatic decolorization of anthraquinone (alizarin red) and triphenylmethane dyes (crystal violet). The chromophoric groups are destructed and the dye molecules are broken-down into small pieces. The enzyme shows strong toleration to the typical salt species NaCl, NaNO3, and Na2SO4) [Liu 2014]; synthesis (chloroperoxidase (CPO) has long been recognized as a powerful and versatile catalyst, potential of co-immobilized enzymes chloroperoxidase and glucose oxidase as MGO-GOx-CPO in environmental applications) [Gao 2019]; environmental protection (amino modified magnetic halloysite nanotube supporting chloroperoxidase immobilization is useful for enhanced stability, reusability, and efficient degradation of pesticide residue in wastewater. Degradation of mesotrione in wastewater by the immobilized CPO) [Zhu 2021]; environmental protection (CPO carries out a wide variety of oxidative reactions, changing the environmental impacts of organic matters) [Wang 2019]
Names used in Leptoxyphium fumago: chloroperoxidase [La Rotta 2002, Ayala 2002, Toti 2005, Holland 2002, Petri 2004, Speicher 2003, Sanfilippo 2002, Bougioukou 2002, Murphy 2007, Grey 2008, Perez 2009, Longoria 2010, Aburto 2008, Lindborg 2009, Gruia 2008, Zhang 2009, Diaz-Diaz 2009, Tzialla 2008, Roberge 2009, Lai 2009a, Chen 2008, Lai 2009b, Andrew 2011, Zhang 2013, Buchhaupt 2011]; chloroperoxidase [Popiel 2013, Pesic 2012, Morozov 2012, Garcia-Embid 2018, Gao 2019, Zhu 2021, Wang 2019, Chen 2018, Thiel 2018, He 2019, Ghorbani Sangoli 2020, Chatfield 2018, Undiano 2021]; CPO [Toti 2005, Zhu 2005, Petri 2004, Sanfilippo 2002, Bougioukou 2002, Hofrichter 2006, Manoj 2008, Grey 2008, Lindborg 2009, Bayramoglu 2010, Jung 2010, Ayala 2011, Wang 2011, Diaz-Diaz 2010, de Hoog 2009, Andrew 2011, Zhang 2013, Buchhaupt 2011, Popiel 2013, Pesic 2012, Morozov 2012, Zhang 2016, Garcia-Embid 2018, Gao 2019, Zhu 2021]; CPO [Wang 2019, Chen 2018, Thiel 2018, He 2019, Ghorbani Sangoli 2020, Ghorbani 2021, Chatfield 2018, Undiano 2021]; heme-thiolate chloroperoxidase [Hofrichter 2006]; CCPO [Osborne 2006, Osborne 2007]; CPO-I [Morozov 2012]; CPO2 [Buchhaupt 2015]; see also EC 1.11.1.18 [Wang 2019, Chen 2018, Undiano 2021]; heme-containing CPO [Ghorbani Sangoli 2020]; chloroproxidase [Ghorbani 2021]; haeme-thiolate peroxidase [Undiano 2021]
Specific activity (µmol/min/mg) in Leptoxyphium fumago: additional information [Sae 1979]
KM (mM) in Leptoxyphium fumago: Michaelis-Menten kinetics [He 2019]
pH Optimum in Leptoxyphium fumago: 3 assay at [He 2019]; 2.9 assay at [Ghorbani 2021]
pH Range in Leptoxyphium fumago: 3 7 activity range [He 2019]

References:
[Sono 1985] Sono, M.; Smith Eble, K.; Dawson, J.H.; Hager, L.P. Preparation and properties of ferrous chloroperoxidase complexes with dioxygen, nitric oxide, and an alkyl isocyanide. Spectroscopic dissimilarities between the oxygenated forms of chloroperoxidase and cytochrome P-450 (1985), J. Biol. Chem., 260, 15530-15535.
[Lambeir 1983] Lambeir, A.M.; Dunford, H.B. A kinetic and spectral study of the alkaline transitions of chloroperoxidase (1983), Arch. Biochem. Biophys., 220, 549-556.
[Sae 1979] Sae, A.S.W.; Cunningham, B.A. Isolation and properties of chloroperoxidase isozymes (1979), Phytochemistry, 18, 1785-1787.
[Hallenberg 1978] Hallenberg, P.F.; Hager, L.P. Purification of chloroperoxidase from Caldariomyces fumago (1978), Methods Enzymol., 52, 521-529.
[Gonzalez-Vergara 1985] Gonzalez-Vergara, E.; Ales, D.C.; Goff, H.M. A simple, rapid, high yield isolation and purification procedure for chloroperoxidase isoenzymes (1985), Prep. Biochem., 15, 335-348.
[Conesa 2001] Conesa, A.; Van de Velde, F.; Van Rantwijk, F.; Sheldon, R.A.; Van den Hondel, C.A.M.J.J.; Punt, P.J. Expression of the Caldariomyces fumago chloroperoxidase in Aspergillus niger and characterization of the recombinant enzyme (2001), J. Biol. Chem., 276, 17635-17640.
[La Rotta 2002] La Rotta, C.E.; Bon, E.P. 4-chlorophenol degradation by chloroperoxidase from Caldariomyces fumago: formation of insoluble products (2002), Appl. Biochem. Biotechnol., 98-100, 191-203.
[Ayala 2002] Ayala, M.; Horjales, E.; Pickard, M.A.; Vazquez-Duhalt, R. Cross-linked crystals of chloroperoxidase (2002), Biochem. Biophys. Res. Commun., 295, 828-831.
[Toti 2005] Toti, P.; Petri, A.; Gambicorti, T.; Osman, A.M.; Bauer, C. Kinetic and stability studies on the chloroperoxidase complexes in presence of tert-butyl hydroperoxide (2005), Biophys. Chem., 113, 105-113.
[Sanfilippo 2004] Sanfilippo, C.; D'Antona, N.; Nicolosi, G. Chloroperoxidase from Caldariomyces fumago is active in the presence of an ionic liquid as co-solvent (2004), Biotechnol. Lett., 26, 1815-1819.
[Spreti 2004] Spreti, N.; Germani, R.; Incani, A.; Savelli, G. Stabilization of chloroperoxidase by polyethylene glycols in aqueous media: kinetic studies and synthetic applications (2004), Biotechnol. Prog., 20, 96-101.
[Holland 2002] Holland, H.L.; Brown, F.M.; Lozada, D.; Mayne, B.; Szerminski, W.R.; van Vliet, A.J. Chloroperoxidase-catalyzed oxidation of methionine derivatives (2002), Can. J. Chem., 80, 633-639.
[Yi 2003] Yi, X.; Conesa, A.; Punt, P.J.; Hager, L.P. Examining the role of glutamic acid 183 in chloroperoxidase catalysis (2003), J. Biol. Chem., 278, 13855-13859.
[Zhu 2005] Zhu, G.; Wang, P. Novel interface-binding chloroperoxidase for interfacial epoxidation of styrene (2005), J. Biotechnol., 117, 195-202.
[Petri 2004] Petri, A.; Gambicorti, T.; Salvadori, P. Covalent immobilization of chloroperoxidase on silica gel and properties of the immobilized biocatalyst (2004), J. Mol. Catal. B, 27, 103-106.
[Speicher 2003] Speicher, A.; Heisel, R.; Kolz, J. First detection of a chloroperoxidase in bryophytes (2003), Phytochemistry, 62, 679-682.
[Sanfilippo 2002] Sanfilippo, C.; Nicolosi, G. Catalytic behavior of chloroperoxidase from Caldariomyces fumago in the oxidation of cyclic conjugated dienes (2002), Tetrahedron, 13, 1889-1892.
[Bougioukou 2002] Bougioukou, D.J.; Smonou, I. Chloroperoxidase-catalyzed oxidation of conjugated dienoic esters (2002), Tetrahedron Lett., 43, 339-342.
[Hofrichter 2006] Hofrichter, M.; Ullrich, R. Heme-thiolate haloperoxidases: versatile biocatalysts with biotechnological and environmental significance (2006), Appl. Microbiol. Biotechnol., 71, 276-288.
[Osborne 2006] Osborne, R.L.; Raner, G.M.; Hager, L.P.; Dawson, J.H. C. fumago chloroperoxidase is also a dehaloperoxidase: oxidative dehalogenation of halophenols (2006), J. Am. Chem. Soc., 128, 1036-1037.
[Kuehnel 2006] Kuehnel, K.; Blankenfeldt, W.; Terner, J.; Schlichting, I. Crystal structures of chloroperoxidase with its bound substrates and complexed with formate, acetate, and nitrate (2006), J. Biol. Chem., 281, 23990-23998.
[Narayanan 2007] Narayanan, R.; Zhu, G.; Wang, P. Stabilization of interface-binding chloroperoxidase for interfacial biotransformation (2007), J. Biotechnol., 128, 86-92.
[Toti 2006] Toti, P.; Petri, A.; Gambicorti, T.; Osman, A.M.; Bauer, C. Inactivation studies on native and silica gel non-homogeneous immobilized chloroperoxidase (2006), J. Mol. Catal. B, 38, 65-72.
[Chiappe 2006] Chiappe, C.; Neri, L.; Pieraccini, D. Application of hydrophilic ionic liquids as co-solvents in chloroperoxidase catalyzed oxidations (2006), Tetrahedron Lett., 47, 5089-5093.
[Bayramoglu 2008] Bayramoglu, G.; Kiralp, S.; Yilmaz, M.; Toppare, L.; Arica, M.Y. Covalent immobilization of chloroperoxidase onto magnetic beads: Catalytic properties and stability (2008), Biochem. Eng. J., 38, 180-188.
[Manoj 2008] Manoj, K.M.; Hager, L.P. Chloroperoxidase, a janus enzyme (2008), Biochemistry, 47, 2997-3003.
[Murphy 2007] Murphy, C.D. Fluorophenol oxidation by a fungal chloroperoxidase (2007), Biotechnol. Lett., 29, 45-49.
[Zhi 2007] Zhi, L.; Jiang, Y.; Wang, Y.; Hu, M.; Li, S.; Ma, Y. Effects of additives on the thermostability of chloroperoxidase (2007), Biotechnol. Prog., 23, 729-733.
[Osborne 2007] Osborne, R.L.; Coggins, M.K.; Terner, J.; Dawson, J.H. Caldariomyces fumago chloroperoxidase catalyzes the oxidative dehalogenation of chlorophenols by a mechanism involving two one-electron steps (2007), J. Am. Chem. Soc., 129, 14838-14839.
[Grey 2008] Grey, C.E.; Rundbaeck, F.; Adlercreutz, P. Improved operational stability of chloroperoxidase through use of antioxidants (2008), J. Biotechnol., 135, 196-201.
[Perez 2009] Perez, D.; Van Rantwijk, F.; Sheldon, R. Cross-linked enzyme aggregates of chloroperoxidase: synthesis, optimization and characterization (2009), Adv. Synth. Catal., 351, 2133-2139.
[Longoria 2010] Longoria, A.M.; Hu, H.; Vazquez-Duhalt, R. Enzymatic synthesis of semiconductor polymers by chloroperoxidase of Caldariomyces fumago (2010), Appl. Biochem. Biotechnol., 162, 927-934.
[Aburto 2008] Aburto, J.; Correa-Basurto, J.; Torres, E. Atypical kinetic behavior of chloroperoxidase-mediated oxidative halogenation of polycyclic aromatic hydrocarbons (2008), Arch. Biochem. Biophys., 480, 33-40.
[Lindborg 2009] Lindborg, J.; Tanskanen, A.; Kanerva, L. Chemoselective chloroperoxidase-catalyzed oxidation of hexen-1-ols (2009), Biocatal. Biotransform., 27, 204-210.
[Gruia 2008] Gruia, F.; Ionascu, D.; Kubo, M.; Ye, X.; Dawson, J.; Osborne, R.L.; Sligar, S.G.; Denisov, I.; Das, A.; Poulos, T.L.; Terner, J.; Champion, P.M. Low-frequency dynamics of Caldariomyces fumago chloroperoxidase probed by femtosecond coherence spectroscopy (2008), Biochemistry, 47, 5156-5167.
[Zhang 2009] Zhang, L.H.; Bai, C.H.; Wang, Y.S.; Jiang, Y.C.; Hu, M.C.; Li, S.N.; Zhai, Q.G. Improvement of chloroperoxidase stability by covalent immobilization on chitosan membranes (2009), Biotechnol. Lett., 31, 1269-1272.
[Diaz-Diaz 2009] Diaz-Diaz, G.; Bianco-Lopez, M.; Lobo-Castanon, M.; Miranda-Ordieres, A.; Tunon-Blanco, P. Chloroperoxidase modified electrode for amperometric determination of 2,4,6-trichlorophenol (2009), Electroanalysis, 21, 1348-1353.
[Tzialla 2008] Tzialla, A.; Kalogeris, E.; Gournis, D.; Sanakis, Y.; Stamatis, H. Enhanced catalytic performance and stability of chloroperoxidase from Caldariomyces fumago in surfactant free ternary water-organic solvent systems (2008), J. Mol. Catal. B, 51, 24-35.
[Roberge 2009] Roberge, C.; Amos, D.; Pollard, D.; Devine, P. Preparation and application of cross-linked aggregates of chloroperoxidase with enhanced hydrogen peroxide tolerance (2009), J. Mol. Catal. B, 56, 41-45.
[Lai 2009a] Lai, W.; Chen, H.; Cho, K.B.; Shaik, S. Effects of Substrate, Protein Environment, and Proximal Ligand Mutation on Compound I and Compound 0 of Chloroperoxidase (2009), J. Phys. Chem. A, 113, 11763-11771.
[Chen 2008] Chen, H.; Hirao, H.; Derat, E.; Schlichting, I.; Shaik, S. Quantum mechanical/molecular mechanical study on the mechanisms of compound I formation in the catalytic cycle of chloroperoxidase: an overview on heme enzymes (2008), J. Phys. Chem. B, 112, 9490-9500.
[Lai 2009b] Lai, W.; Chen, H.; Shaik, S. What kinds of ferryl species exist for compound II of chloroperoxidase? A dialog of theory with experiment (2009), J. Phys. Chem. B, 113, 7912-7917.
[Bayramoglu 2010] Bayramoglu, G.; Altintas, B.; Yilmaz, M.; Arica, M.Y. Immobilization of chloroperoxidase onto highly hydrophilic polyethylene chains via bio-conjugation: Catalytic properties and stabilities (2010), Bioresour. Technol., 102, 475-482.
[Jung 2010] Jung, D.; Streb, C.; Hartmann, M. Covalent anchoring of chloroperoxidase and glucose oxidase on the mesoporous molecular sieve SBA-15 (2010), Int. J. Mol. Sci., 11, 762-778.
[Ayala 2011] Ayala, M.; Batista, C.V.; Vazquez-Duhalt, R. Heme destruction, the main molecular event during the peroxide-mediated inactivation of chloroperoxidase from Caldariomyces fumago (2011), J. Biol. Inorg. Chem., 16, 63-68.
[Wang 2011] Wang, Y.; Wu, J.; Ru, X.; Jiang, Y.; Hu, M.; Li, S.; Zhai, Q. Catalytic performance and thermostability of chloroperoxidase in reverse micelle: achievement of a catalytically favorable enzyme conformation (2011), J. Ind. Microbiol. Biotechnol., 38, 717-724.
[Diaz-Diaz 2010] Diaz-Diaz, G.; Blanco-Lopez, M.; Lobo-Castanon, M.; Miranda-Ordieres, A.; Tunon-Blanco, P. Kinetic study of the oxidative dehalogenation of 2,4,6-trichlorophenol catalyzed by chloroperoxidase (2010), J. Mol. Catal. B, 66, 332-336.
[de Hoog 2009] de Hoog, H.M.; Nallani, M.; Cornelissen, J.J.; Rowan, A.E.; Nolte, R.J.; Arends, I.W. Biocatalytic oxidation by chloroperoxidase from Caldariomyces fumago in polymersome nanoreactors (2009), Org. Biomol. Chem., 7, 4604-4610.
[Andrew 2011] Andrew, D.; Hager, L.; Manoj, K.M. The intriguing enhancement of chloroperoxidase mediated one-electron oxidations by azide, a known active-site ligand (2011), Biochem. Biophys. Res. Commun., 415, 646-649.
[Zhang 2013] Zhang, R.; He, Q.; Chatfield, D.; Wang, X. Paramagnetic nuclear magnetic resonance relaxation and molecular mechanics studies of the chloroperoxidase-indole complex: Insights into the mechanism of chloroperoxidase-catalyzed regioselective oxidation of indole (2013), Biochemistry, 52, 3688-3701.
[Buchhaupt 2011] Buchhaupt, M.; Ehrich, K.; Huettmann, S.; Guder, J.; Schrader, J. Over-expression of chloroperoxidase in Caldariomyces fumago (2011), Biotechnol. Lett., 33, 2225-2231.
[Popiel 2013] Popiel, S.; Nawala, J. Detoxification of sulfur mustard by enzyme-catalyzed oxidation using chloroperoxidase (2013), Enzyme Microb. Technol., 53, 295-301.
[Pesic 2012] Pesic, M.; Lopez, C.; Alvaro, G.; Lopez-Santin, J. A novel immobilized chloroperoxidase biocatalyst with improved stability for the oxidation of amino alcohols to amino aldehydes (2012), J. Mol. Catal. B, 84, 144-151.
[Morozov 2012] Morozov, A.N.; Chatfield, D.C. Chloroperoxidase-catalyzed epoxidation of cis-beta-methylstyrene: distal pocket flexibility tunes catalytic reactivity (2012), J. Phys. Chem. B, 116, 12905-12914.
[Zhang 2016] Zhang, R.; He, Q.; Huang, Y.; Wang, X. Spectroscopic and QM/MM investigations of chloroperoxidase catalyzed degradation of orange G (2016), Arch. Biochem. Biophys., 596, 1-9 .
[Liu 2014] Liu, L.; Zhang, J.; Tan, Y.; Jiang, Y.; Hu, M.; Li, S.; Zhai, Q. Rapid decolorization of anthraquinone and triphenylmethane dye using chloroperoxidase Catalytic mechanism, analysis of products and degradation route (2014), Chem. Eng. J., 244, 9-18 .
[Buchhaupt 2015] Buchhaupt, M.; Huettmann, S.; Sachs, C.C.; Bormann, S.; Hannappel, A.; Schrader, J. Caldariomyces fumago DSM1256 contains two chloroperoxidase genes, both encoding secreted and active enzymes (2015), J. Mol. Microbiol. Biotechnol., 25, 237-243 .
[Pesic 2014] Pesic, M.; Bozic, N.; Lopez, C.; Loncar, N.; Alvaro, G.; Vujcic, Z. Chemical modification of chloroperoxidase for enhanced stability and activity (2014), Process Biochem., 49, 1472-1479 .
[Garcia-Embid 2018] Garcia-Embid, S.; Di Renzo, F.; De Matteis, L.; Spreti, N.; M. de la Fuente, J. Magnetic separation and high reusability of chloroperoxidase entrapped in multi polysaccharide micro-supports (2018), Appl. Catal. B, 560, 94-102 .
[Gao 2019] Gao, F.; Guo, Y.; Fan, X.; Hu, M.; Li, S.; Zhai, Q.; Jiang, Y.; Wang, X. Enhancing the catalytic performance of chloroperoxidase by co-immobilization with glucose oxidase on magnetic graphene oxide (2019), Biochem. Eng. J., 143, 101-109 .
[Zhu 2021] Zhu, X.; Fan, X.; Wang, Y.; Zhai, Q.; Hu, M.; Li, S.; Jiang, Y. Amino modified magnetic halloysite nanotube supporting chloroperoxidase immobilization enhanced stability, reusability, and efficient degradation of pesticide residue in wastewater (2021), Bioprocess Biosyst. Eng., 44, 483-493 .
[Wang 2019] Wang, K.; Huang, X.; Lin, K. Multiple catalytic roles of chloroperoxidase in the transformation of phenol products and pathways (2019), Ecotoxicol. Environ. Saf., 179, 96-103 .
[Chen 2018] Chen, Y.; Lin, K.; Chen, D.; Wang, K.; Zhou, W.; Wu, Y.; Huang, X. Formation of environmentally relevant polyhalogenated carbazoles from chloroperoxidase-catalyzed halogenation of carbazole (2018), Environ. Pollut., 232, 264-273 .
[Thiel 2018] Thiel, D.; Blume, F.; Jaeger, C.; Deska, J. Chloroperoxidase-Catalyzed Achmatowicz Rearrangements (2018), Eur. J. Org. Chem., 2018, 2717-2725 .
[He 2019] He, J.; Zhang, Y.; Yuan, Q.; Liang, H. Catalytic activity and application of immobilized chloroperoxidase by biometric magnetic nanoparticles (2019), Ind. Eng. Chem. Res., 58, 3555-3560 .
[Ghorbani Sangoli 2020] Ghorbani Sangoli, M.; Housaindokht, M.R.; Bozorgmehr, M.R. Effects of the deglycosylation on the structure and activity of chloroperoxidase molecular dynamics simulation approach (2020), J. Mol. Graph. Model., 97, 107570 .
[Ghorbani 2021] Ghorbani, S.; Housaindokht, M.; Bozorgmehr, M. Investigating the effect of 1-butyl-3-methylimidazolium bromide and 1-butyl-3-methylimidazolium methyl sulfate ionic liquids on structure and function of chloroproxidase by molecular dynamics simulation (2021), J. Mol. Liq., 332, 115850 .
[Chatfield 2018] Chatfield, D.C.; Morozov, A.N. Proximal pocket controls alkene oxidation selectivity of cytochrome P450 and chloroperoxidase toward small, nonpolar substrates (2018), J. Phys. Chem. B, 122, 7828-7838 .
[Undiano 2021] Undiano, E.; Roman, R.; Miranda-Molina, A.; Ayala, M. Halogenation of estrogens catalysed by a fungal chloroperoxidase (2021), Nat. Prod. Res., FEHLT, 0000 .